Pathway figure: Anti-Inflammatory Activities of an Anti-Histamine Drug, Loratadine, by Suppressing TAK1 in AP-1 Pathway
Paper: Anti-Inflammatory Activities of an Anti-Histamine Drug, Loratadine, by Suppressing TAK1 in AP-1 Pathway. Jiwon Jang, et al. Int J Mol Sci. 2022 Apr;23(7):3986. PMC8999734, F4
Text mining of the figure suggests these Homo sapiens genes: TLR4, MYD88, MMP3, MMP9, MMP1

Caption: Schematic representation of Loratadine targeting the AP-1 signaling pathway. Loratadine specifically inhibits TAK1 in the AP-1 signaling pathway upon LPS induction, thereby suppressing the constituent kinases of the AP-1 pathway and eventually reducing the production of pro-inflammatory cytokines.
